hsa-miR-518d-5p
Homo sapiens, miRTarBase

Content: experimentally tested microRNA to target interactions; genes are those of the organism named

Weak evidence from HITS-CLIP, PMID 19536157 (5):
- C10orf105 (chromosome 10 open reading frame 105)
- MTF1 (metal regulatory transcription factor 1)
- MTHFD1L (methylenetetrahydrofolate dehydrogenase (NADP+ dependent) 1 like)
- PPP1R3E (protein phosphatase 1 regulatory subunit 3E)
- RANBP6 (RAN binding protein 6)

Weak evidence from HITS-CLIP, PMID 23313552 (3):
ATP11A, HOOK3, RABGEF1

Weak evidence from HITS-CLIP, PMID 23824327 (8):
ADH5, DYRK4, SLC35G1, SV2C, TAOK1, TAS2R30, TNFAIP3, ULBP3

Weak evidence from HITS-CLIP, PMID 27418678 (2):
- ATP5PB (ATP synthase peripheral stalk-membrane subunit b)
- NFATC3 (nuclear factor of activated T cells 3)

Weak evidence from PAR-CLIP, PMID 20371350 (9):
USP45, SLC31A1, GTPBP3, TOB2, RPL41, GRPEL2, TAF7, TEF, AURKA

Weak evidence from PAR-CLIP, PMID 21572407 (7):
BEND4 PMAIP1 CBX4 CCNG1 H3-5 PPP1R12A TJAP1

Weak evidence from PAR-CLIP, PMID 22012620 (4):
HEPHL1 EIF4H PCSK1 ZNF566

Weak evidence from PAR-CLIP, PMID 22100165 (6):
- FOXO1 (forkhead box O1)
- HPS4 (HPS4 biogenesis of lysosomal organelles complex 3 subunit 2)
- KDM5A (lysine demethylase 5A)
- NDUFV3 (NADH:ubiquinone oxidoreductase subunit V3)
- TMEM245 (transmembrane protein 245)
- TRPV2 (transient receptor potential cation channel subfamily V member 2)

Weak evidence from PAR-CLIP, PMID 23446348 (8):
- H3-3B (H3.3 histone B)
- RPRD2 (regulation of nuclear pre-mRNA domain containing 2)
- PPP2CA (protein phosphatase 2 catalytic subunit alpha)
- CYGB (cytoglobin)
- AMD1 (adenosylmethionine decarboxylase 1)
- MSANTD4 (Myb/SANT DNA binding domain containing 4 with coiled-coils)
- MRPL51 (mitochondrial ribosomal protein L51)
- CDC5L (cell division cycle 5 like)

Weak evidence from PAR-CLIP, PMID 23592263 (1):
- TERF2IP (TERF2 interacting protein)

Weak evidence from PAR-CLIP, PMID 24398324 (1):
NRAS

Weak evidence from PAR-CLIP, PMID 26701625 (4):
ACACA, ACTG1, GATAD2A, NCAN

Weak evidence from PAR-CLIP, PMID 27292025 (3):
- RPL13A (ribosomal protein L13a)
- OCLN (occludin)
- CALM1 (calmodulin 1)
